Protein SCO1 homolog, mitochondrial (gene SCO1, UniProt A1A4J8, BMDBP01926)

Organism: Bos taurus
Type: enzyme
General function: Involved in copper ion binding
Specific function: Copper metallochaperone essential for the maturation of cytochrome c oxidase subunit II (MT-CO2/COX2). Not required for the synthesis of MT-CO2/COX2 but plays a crucial role in stabilizing MT-CO2/COX2 during its subsequent maturation. Involved in transporting copper to the Cu(A) site on MT-CO2/COX2. Plays an important role in the regulation of copper homeostasis by controlling the abundance and cell membrane localization of copper transporter CTR1.

Associated metabolites:
Copper